Pathway figure: Biosynthetic pathway for the assembly of ECA
Paper: Identification and Biosynthesis of Cyclic Enterobacterial Common Antigen in Escherichia coli. Paul J. A. Erbel, et al. J Bacteriol. 2003 Mar;185(6):1995-2004. PMC150143, FIG. 1
Automatic matches of the figure's words to Homo sapiens gene names (unchecked): GLE1, COL14A1

Caption: Biosynthetic pathway for the assembly of ECA. (A) Structure of trisaccharide repeat unit of ECA. Amino sugars A, B, and C are N-acetyl-α-d-glucosamine (GlcNAc), N-acetyl-β-d-mannosaminuronic acid (ManNAcA), and 4-acetamido-4,6-dideoxy-α-d-galactose (Fuc4NAc), respectively. (B) Enzymatic reactions and genetic loci involved in the biosynthesis of ECA. The structural genes of the enzymes that catalyze individual reactions are indicated in italics. Abbreviations: Und-P, undecaprenyl-monophosphate; Und-PP, undecaprenylpyrophosphate; TTP, thymidine triphosphate; PPi, inorganic pyrophosphate; α-KG, α-ketoglutaric acid; acetyl-CoA, acetyl-coenzyme A; CoASH, coenzyme A; TDP, dTDP. The individual amino sugars are abbreviated as described above.
